Airway remodeling leads to Chronic obstructive pulmonary disease
Key event relationship 2681, AOP-Wiki
Upstream event: Airway remodeling
Downstream event: Chronic obstructive pulmonary disease

Part of:
- Adverse outcome pathway of PM-induced respiratory toxicity (AOP 452)